SynGO synapse annotation of VPS18
GO-CAM causal activity model. Organism: Homo sapiens.
Rationale: From Results section: "To determine whether mammalian Class C Vps proteins are involved in Ca2+-dependent exocytosis, hGH expression vector (pXGH5) was co-transfected with mammalian Class C Vps expression vectors." (...) "The hGH-release, represented by the ratio of the hGH concentration in supernatant/lysate, was significantly potentiated when the mammalian Class C Vps molecules were co-transfected (Fig. 4). The potentiation of hGH-release was completely blocked in the presence of nifedipine, a L-type Ca2+-channel blocker." "The potentiation of hGH-release was abolished by replacing full-length-hVps11, -hVps18, with DRING-hVps11, -hVps18, respectively (see Supplemental Fig. 3)" 22/2/2018 Pim Fig. 5. "Effects of hVps18-overexpression on synaptic responses in cultured hippocampal neurons" Abstract: "These results indicate that mammalian Class C Vps proteins are involved in the regulation of membrane docking and fusion through an interaction with neuronal specific SNARE molecules, nSec-1/Munc18-a and syntaxin 1A.". Experimental description: From M&M section: The HA-tagged mammalian Class C Vps constructs were described previously [10,14]. *Paper [10] listed below in "Additional literature"

Annotated activities:
1. activity of VPS18 [cell-based assay, enzyme-linked immunoabsorbent assay, immunodetection assay, over expression analysis, patch-clamp recording: PMID 17027648]
   part of: regulation of synaptic vesicle exocytosis (occurs in glutamatergic synapse (part of hippocampal formation)) [PMID 17027648]

Gene products: VPS18